Pathway figure: Transforming growth factor beta (TGFB) family cell signaling pathway
Paper: Roles for Transforming Growth Factor Beta Superfamily Proteins in Early Folliculogenesis. Daniel J. Trombly, et al. Semin Reprod Med. ;27(1):14-23. PMC2947191, F1
Automatic matches of the figure's words to Homo sapiens gene names (unchecked): ACVR2B, BMPR2, BMPR1B, AMH, AMHR2, SMAD1, SMAD4, SMAD5, SMAD6, SMAD7, SMAD9, SMAD2, SMAD3, TGFB1, TGFB2, TGFB3, TGFBR2, TGFBR1, INHBA, INHBB, ACVR1B, BMP1, BMP2, BMP3, BMP4, BMP5, BMP6, BMP7, BMP8A, BMP8B, BMP10, BMP15, GDF1, GDF2, GDF3, GDF5, GDF6, GDF7, SMN1, BMPR1A, AMPD1, MXD1, ACVR1

Caption: (A) Transforming growth factor beta (TGF-β) family cell signaling pathway. TGF-β family ligands bind and signal through serine/threonine kinase receptors on the plasma membrane. Signals are transduced through phosphorylated receptor Smad proteins. Receptor Smad/co-Smad dimers translocate into the nucleus to stimulate target gene transcription. (B) Receptors and Smad proteins that comprise the core signaling pathway for TGF-β and bone morphogenetic proteins (BMP) family ligands. See Shimasaki et al for a comprehensive list of TGF-β family ligands and their receptors. AMH, anti-müllerian hormone; GDF, growth differentiation factors.
